Reaction: L-alanine:[L-alanyl-carrier protein] ligase (AMP-forming)
KEGG reaction R12727

Equation:
ATP + L-Alanine + Peptidyl-carrier protein <=> AMP + Diphosphate + L-Alanyl-[peptidyl-carrier protein]

Compounds:
  ATP (C00002, C10H16N5O13P3)
  Diphosphate (C00013, H4P2O7)
  AMP (C00020, C10H14N5O7P)
  L-Alanine (C00041, C3H7NO2)
  Peptidyl-carrier protein (C21097, HSR)
  L-Alanyl-[peptidyl-carrier protein] (C22364, C3H6NOSR)

Enzymes:
  L-alanine---[L-alanyl-carrier protein] ligase (EC 6.2.1.67)

Comment:
  two-step reaction (see R12725+R12726)

Cross-references:
  RHEA: 61803
